Organism: Homo sapiens
Source: CORUM
Cell line: HEK293 cells
Purification: coimmunoprecipitation
Reference: PMID 23750009

Subunits (2):
- ARRB1 (arrestin beta 1): Beta-arrestin-1
- MC1R (melanocortin 1 receptor): Melanocyte-stimulating hormone receptor

Complex: ARRB1-MC1R complex
The melanocortin 1 receptor (MC1R) is a G-protein-coupled receptor (GPCR) crucial for the regulation of melanocyte proliferation and differentiation. MC1R activation by melanocortin hormones triggers the cAMP pathway and stimulates the extracellular-signal-regulated protein kinases ERK1 and ERK2 to promote synthesis of photoprotective eumelanin pigments, among other effects. Signaling from most GPCRs is regulated by the beta-arrestin (ARRB) family of cytosolic multifunctional adaptor proteins, which mediate signal termination and endocytosis of GPCR-agonist complexes. The ubiquitously expressed non-visual beta-arrestin1 (ARRB1) and beta-arrestin2 (ARRB2) are highly similar but not functionally equivalent. The study demonstrated agonist-independent competitive interactions of ARRB1 and ARRB2 with MC1R. The effects of ARRBs were isoform specific; ARRB2 inhibited MC1R agonist-dependent cAMP production but not ERK activation, stimulated internalization and showed prolonged co-localization with the receptor in endocytic vesicles. By contrast, ARRB1 had no effect on internalization or functional coupling, but competed with ARRB2 for binding MC1R, which might increase signaling by displacement of inhibitory ARRB2. These data suggest a new mechanism of MC1R functional regulation based on the relative expression of ARRB isoforms, with possible activatory ARRB1-dependent effects arising from partial relief of inhibitory ARRB2-MC1R interactions (PMID: 23750009).
Functions: G protein-coupled receptor signaling pathway; receptor internalization; regulation of signal transduction by receptor internalization; regulation of ERK1 and ERK2 cascade; melanocyte proliferation; regulation of adenylate cyclase-activating G protein-coupled receptor signaling pathway
